Organism: Synechocystis sp. (strain ATCC 27184 / PCC 6803 / Kazusa)

Sub-pathway: pyridoxine 5'-phosphate from D-erythrose 4-phosphate
Step 4 of 5: 4-hydroxythreonine-4-phosphate dehydrogenase, gene pdxA (sll0660), UniProt Q55982, EC 1.1.1.262
  4-(phosphooxy)-L-threonine + NAD(+) = 3-amino-2-oxopropyl phosphate + CO2 + NADH [RHEA:32275]
  Cofactors: a divalent metal cation
  Location: Cytoplasm
  Evidence for the pathway: by sequence model
Step 5 of 5: Pyridoxine 5'-phosphate synthase, gene pdxJ (slr1779), UniProt P72776, EC 2.6.99.2
  3-amino-2-oxopropyl phosphate + 1-deoxy-D-xylulose 5-phosphate = pyridoxine 5'-phosphate + phosphate + 2 H2O + H(+) [RHEA:15265]
  Location: Cytoplasm
  Evidence for the pathway: by sequence model

Pathway: pyridoxine 5'-phosphate biosynthesis (cofactor biosynthesis) in Synechocystis sp. (strain ATCC 27184 / PCC 6803 / Kazusa).
